A KEGG ortholog group

The ortholog described above: cytochrome b pre-mRNA-processing protein 2
KEGG ortholog K17661
Symbol: CBP2

## Genes in model organisms
* Saccharomyces cerevisiae (budding yeast): CBP2
